L-methionine biosynthesis via salvage pathway in Bradyrhizobium sp. (strain BTAi1 / ATCC BAA-1182)

Class: Amino-acid biosynthesis

Sub-pathway: L-methionine from S-methyl-5-thio-alpha-D-ribose 1-phosphate
Step 2 of 6: Methylthioribulose-1-phosphate dehydratase, gene mtnB (BBta_2510), UniProt A5EES6, EC 4.2.1.109
  5-(methylsulfanyl)-D-ribulose 1-phosphate = 5-methylsulfanyl-2,3-dioxopentyl phosphate + H2O [RHEA:15549]
  Cofactors: Zn(2+)
  Function: Catalyzes the dehydration of methylthioribulose-1-phosphate (MTRu-1-P) into 2,3-diketo-5-methylthiopentyl-1-phosphate (DK-MTP-1-P).
  Evidence for the pathway: by sequence model
Step 3 of 6: Enolase-phosphatase E1, gene mtnC (BBta_2512), UniProt A5EES8, EC 3.1.3.77
  5-methylsulfanyl-2,3-dioxopentyl phosphate + H2O = 1,2-dihydroxy-5-(methylsulfanyl)pent-1-en-3-one + phosphate [RHEA:21700]
  Cofactors: Mg(2+)
  Function: Bifunctional enzyme that catalyzes the enolization of 2,3-diketo-5-methylthiopentyl-1-phosphate (DK-MTP-1-P) into the intermediate 2-hydroxy-3-keto-5-methylthiopentenyl-1-phosphate (HK-MTPenyl-1-P), which is then dephosphorylated to form the acireductone 1,2-dihydroxy-3-keto-5-methylthiopentene (DHK-MTPene).
  Evidence for the pathway: by sequence model
Step 4 of 6: Enolase-phosphatase E1, gene mtnC (BBta_2512), UniProt A5EES8, EC 3.1.3.77
  5-methylsulfanyl-2,3-dioxopentyl phosphate + H2O = 1,2-dihydroxy-5-(methylsulfanyl)pent-1-en-3-one + phosphate [RHEA:21700]
  Cofactors: Mg(2+)
  Function: Bifunctional enzyme that catalyzes the enolization of 2,3-diketo-5-methylthiopentyl-1-phosphate (DK-MTP-1-P) into the intermediate 2-hydroxy-3-keto-5-methylthiopentenyl-1-phosphate (HK-MTPenyl-1-P), which is then dephosphorylated to form the acireductone 1,2-dihydroxy-3-keto-5-methylthiopentene (DHK-MTPene).
  Evidence for the pathway: by sequence model
Step 5 of 6: Acireductone dioxygenase, gene mtnD (BBta_2511), UniProt A5EES7, EC 1.13.11.54, 1.13.11.53
  1,2-dihydroxy-5-(methylsulfanyl)pent-1-en-3-one + O2 = 3-(methylsulfanyl)propanoate + CO + formate + 2 H(+) [RHEA:14161]
  1,2-dihydroxy-5-(methylsulfanyl)pent-1-en-3-one + O2 = 4-methylsulfanyl-2-oxobutanoate + formate + 2 H(+) [RHEA:24504]
  Cofactors: Fe(2+), Ni(2+)
  Evidence for the pathway: by sequence model
